Carcinoid
KEGG disease H00034
Category: Cancer

Carcinoid tumors are relatively uncommon neoplasms that nonetheless comprise up to 85% of neuroendocrine gastrointestinal neoplasms. They most frequently occur in the midgut and develop from neuroendocrine cells that are normally and diffusely present in this location. Most carcinoids are sporadic but epidemiological studies report a familial risk. Moreover, carcinoids can occur within the multiple endocrine neoplasia (MEN) syndrome, a rare familiar tumor syndrome in which mutations in the MEN1 gene are manifested. Recently, it has been shown that a majority (78%) of sporadic carcinoids display loss of heterozygosity for markers around the MEN 1 region, thus suggesting involvement of this gene in the pathogenesis of both familial and sporadic carcinoids.

[Genes]
MEN1 (mutation, LOH) (menin 1)
SDHD (germline mutation, LOH) (succinate dehydrogenase complex subunit D)

[Drugs]
Telotristat ethyl
Octreotide acetate

[Classification]
Human diseases in ICD-11 classification > 02 Neoplasms > Malignant neoplasms, except primary neoplasms of lymphoid, haematopoietic, central nervous system or related tissues > Malignant neoplasms, stated or presumed to be primary, of specified sites, except of lymphoid, haematopoietic, central nervous system or related tissues > Malignant neoplasms of digestive organs > Malignant neoplasms of intestine > 2B80  Malignant neoplasms of small intestine
Tumor markers [br08442.html]

[Cross-references]
ICD-11: 2B80
MeSH: D002276

[References]
Modlin IM et al. Current status of gastrointestinal carcinoids. Gastroenterology 128:1717-51 (2005) PMID:15887161 [gene, tumor type]
Leotlela PD et al. Genetics of neuroendocrine and carcinoid tumours. Endocr Relat Cancer 10:437-50 (2003) doi:10.1677/erc.0.0100437
